RHEA:21672: protein-S-isoprenylcysteine O-methyltransferase

Enzyme classification: EC 2.1.1.100, protein-S-isoprenylcysteine O-methyltransferase
Equation: [protein]-C-terminal S-[(2E,6E)-farnesyl]-L-cysteine + S-adenosyl-L-methionine = [protein]-C-terminal S-[(2E,6E)-farnesyl]-L-cysteine methyl ester + S-adenosyl-L-homocysteine
Left side:
- [protein]-C-terminal S-[(2E,6E)-farnesyl]-L-cysteine: GENERIC:12125; reactive part C-terminal S-[(2E,6E)-farnesyl]-L-cysteine residue (CHEBI:90510)
- S-adenosyl-L-methionine [S-adenosyl-L-methionine zwitterion]: CHEBI:59789; formula C15H23N6O5S, charge 1; SMILES C[S+](CC[C@H]([NH3+])C(=O)[O-])C[C@H]1O[C@@H](n2cnc3c(N)ncnc32)[C@H](O)[C@@H]1O
Right side:
- [protein]-C-terminal S-[(2E,6E)-farnesyl]-L-cysteine methyl ester: GENERIC:12126; reactive part C-terminal S-[(2E,6E)-farnesyl]-L-cysteine methyl ester residue (CHEBI:90511)
- S-adenosyl-L-homocysteine [S-adenosyl-L-homocysteine zwitterion]: CHEBI:57856; formula C14H20N6O5S, charge 0; SMILES Nc1ncnc2c1ncn2[C@@H]1O[C@H](CSCC[C@H]([NH3+])C(=O)[O-])[C@@H](O)[C@H]1O
Reaction SMILES (left to right): *N[C@@H](CSC/C=C(\C)CC/C=C(\C)CCC=C(C)C)C(=O)[O-].C[S+](CC[C@H]([NH3+])C(=O)[O-])C[C@H]1O[C@@H](N2C=NC3=C2N=CN=C3N)[C@H](O)[C@@H]1O>>*N[C@@H](CSC/C=C(\C)CC/C=C(\C)CCC=C(C)C)C(=O)OC.NC1=NC=NC2=C1N=CN2[C@@H]1O[C@H](CSCC[C@H]([NH3+])C(=O)[O-])[C@@H](O)[C@H]1O
Status: approved, chemically balanced.
Gene Ontology function: GO:0004671 protein C-terminal S-isoprenylcysteine carboxyl O-methyltransferase activity
Cross-references: MetaCyc 2.1.1.100-RXN; KEGG R04496

Enzymes curated in Swiss-Prot (13 proteins, 12 organisms):
- Arabidopsis thaliana (Mouse-ear cress): ICMTB, Protein-S-isoprenylcysteine O-methyltransferase B (Q93W54; experimental; PMID:12472689); ICMTA, Protein-S-isoprenylcysteine O-methyltransferase A (Q9FMW9; experimental; PMID:11135111, PMID:11352465, PMID:12472689)
- Homo sapiens (Human): ICMT, Protein-S-isoprenylcysteine O-methyltransferase (O60725; experimental; PMID:9614111)
- Saccharomyces cerevisiae (strain ATCC 204508 / S288c) (Baker's yeast): STE14, Protein-S-isoprenylcysteine O-methyltransferase (P32584; experimental; PMID:15611058)
- Schizosaccharomyces pombe (strain 972 / ATCC 24843) (Fission yeast): mam4, Protein-S-isoprenylcysteine O-methyltransferase (P87014; physiological direction left-to-right; experimental; PMID:9032282)
- Tribolium castaneum (Red flour beetle): ICMT, Protein-S-isoprenylcysteine O-methyltransferase (D6WJ77; experimental; PMID:29342140)
- Dictyostelium discoideum (Social amoeba): icmt-1, Protein-S-isoprenylcysteine O-methyltransferase (Q558K8; by similarity)
- Methanosarcina acetivorans (strain ATCC 35395 / DSM 2834 / JCM 12185 / C2A): MA_2698, Protein-S-isoprenylcysteine O-methyltransferase (Q8TMG0; curator inference; PMID:22195972)
- Mus musculus (Mouse): Icmt, Protein-S-isoprenylcysteine O-methyltransferase (Q9EQK7; by similarity)
- Oryza sativa subsp. indica (Rice): ICMT, Probable protein-S-isoprenylcysteine O-methyltransferase (A2XX73)
- Oryza sativa subsp. japonica (Rice): ICMT, Probable protein-S-isoprenylcysteine O-methyltransferase (Q7XSR9)
- Rattus norvegicus (Rat): Icmt, Protein-S-isoprenylcysteine O-methyltransferase (Q9WVM4; by similarity)
- Xenopus laevis (African clawed frog): icmt, Protein-S-isoprenylcysteine O-methyltransferase (O12947; curator inference; PMID:9032282)

Literature: PMID:2398053, PMID:3290900, PMID:2753892
